EC 3.4.24.61: nardilysin (BRENDA) (part 3 of 3)
Reaction: hydrolysis of polypeptides, preferably at -Xaa-/-Arg-Lys-, and less commonly at -Arg-/-Arg-Xaa-, in which Xaa is not Arg or Lys

Function:
- malfunction (Nrd1-/- mice show glucose intolerance and severely decreased glucose-stimulated insulin secretion (GSIS). Islets isolated from Nrd1-/- mice exhibit reduced insulin content and impaired GSIS in vitro. Moreover, beta-cell-specific NRDc-deficient (Nrd1delbeta) mice show a diabetic phenotype with markedly reduced GSIS. MafA is specifically downregulated in islets from Nrd1delbeta mice); Mus musculus [Nishi 2016]
- malfunction (deletion of the Nrdc gene in ApcMin mice crucially suppresses intestinal tumor development. In ApcMin mice, epithelial cell-specific deletion of Nrdc recapitulates the tumor suppression observed in Nrdc-null mice); Mus musculus [Kanda 2018]
- malfunction (enzyme-deficient mice show increased energy expenditure owing to enhanced brown adipose tissue thermogenesis and hyperactivity as well as hypothermia and cold intolerance); Mus musculus [Hiraoka 2014]
- malfunction (knockdown of enzyme expression attenuates gastric cancer cell growth in vitro); Homo sapiens [Kanda 2012]
- malfunction (metaplastic changes following gastric inflammation are suppressed by the deletion of Nrdc. The deletion of Nrdc significantly suppresses N-methyl-N-nitrosourea (MNU)-induced gastric tumorigenesis in the murine stomach); Mus musculus [Ikuta 2019]
- malfunction (metaplastic changes following gastric inflammation were suppressed by the deletion of Nrdc. The deletion of Nrdc significantly suppresses N-methyl-N-nitrosourea (MNU)-induced gastric tumorigenesis in the murine stomac); Mus musculus [Kimura 2017]
- metabolism (the enzyme regulates inflammation, metaplasia, and tumors in murine stomach. It promotes ectodomain shedding of the precursor forms of various growth factors and cytokines by enhancing the protease activities of a disintegrin and metalloproteinase (ADAM) proteins. The enzyme crucially regulates gastric inflammation caused by Helicobacter felis infection or forced expression of prostaglandin E2 in K19-C2mE mice); Mus musculus [Kimura 2017]
- physiological function (NRDc is physically associated with and recruits the NCoR complex to some of the repressed genes and this association correlates with binding of H3K4me2); Homo sapiens [Li 2012]
- physiological function (epithelial cell-specific overexpression of Nrdc significantly enhances tumor formation in ApcMin mice); Mus musculus [Kanda 2018]
- physiological function (nardilysin and thimet oligopeptidase (TOP) are required, either together or alone, for the generation of a tumor-specific CTL epitope from PRAME, an immunodominant CTL epitope from Epstein-Barr virus protein EBNA3C, and a clinically important epitope from the melanoma protein MART-1); Homo sapiens [Kessler 2011]
- physiological function (nardilysin controls beta-cell function via regulation of the Islet-1-MafA pathway. Overexpression of NRDc upregulates MafA and insulin expression in INS832/13 cells); Mus musculus [Nishi 2016]
- physiological function (nardilysin is essential for regulation of axonal maturation and myelination in the central and peripheral nervous system. Nardilysin is a metalloendopeptidase enhancer of protein ectodomain shedding, is a critical regulator of these processes for establishing an efficient neuronal signaling network. The level of neuronal enzyme regulates myelin thickness); Mus musculus [Ohno 2009]
- physiological function (nardilysin is involved in degradation of neuropeptides and limited intracellular proteolysis. It might play a role in human brain pathology of in Alzheimer's disease and in Down syndrome that nardilysin enhances the activity of alpha-secretases ADAM10 and ADAM17. Alzheimer's disease and in Down syndrome brains show decreased cellular expression of all three antigens, and a reduction in the number of those neurons that co-express nardilysin with ADAM10 or with ADAM17); Homo sapiens [Bernstein 2009]
- physiological function (nardilysin promotes gastric cancer cell growth by activating intrinsic cytokine signalling via enhanced ectodomain shedding of tumor necrosis factor-alpha); Homo sapiens [Kanda 2012]
- physiological function (strong and specific accumulation of nardilysin in the manchette and axoneme suggests that the enzyme probably contributes either to the establishment of these specific microtubular structures and/or to their functional properties); Mus musculus [BRENDA reference 752627]
- physiological function (the activity of alpha-secretase in the mouse brain is enhanced by the overexpression of the enzyme. The enzyme controls amyloid beta formation through the regulation of alpha-secretase); Mus musculus [Ohno 2014]
- physiological function (the enzyme controls intestinal tumorigenesis through HDAC1/p53-dependent transcriptional regulation); Homo sapiens [Kanda 2018]
- physiological function (the enzyme inhibits pancreatitis and suppresses pancreatic ductal adenocarcinoma initiation. Crucially regulates gastric inflammation caused by Helicobacter felis infection or forced expression of prostaglandin E2 in K19-C2mE mice. Metaplastic changes following gastric inflammation are suppressed by the deletion of Nrdc); Mus musculus [Ikuta 2019]
- physiological function (the enzyme is a critical regulator of body temperature homoeostasis); Mus musculus [Hiraoka 2014]
- physiological function (the interaction between the enzyme and centaurin-1alpha contribute to brain structural damage observed in Alzheimer's disease); Homo sapiens [Bernstein 2013]

Expression:
- down-regulated (there is strongly decreased neuronal enzyme expression in Down syndrome. The enzyme is down-regulated (about 1.21fold) in brains of individuals with bipolar disorder); Homo sapiens [Bernstein 2013]
- up-regulated (differentiation of SH-SY5Y cells by stimulation with 10 microM retinoic acid (RA) results in upregulation of NRD protein levels, with a 6fold rise after 15 days); Homo sapiens [Borrmann 2011b]
- up-regulated (protein expression is frequently elevated both in the serum and cancer epithelium of gastric cancer patients); Homo sapiens [Kanda 2012]
- up-regulated (the enzyme is highly expressed in neuroblastoma cells); Homo sapiens [Bernstein 2013]

Localisation:
- cellular localization in adult and developing brain; Homo sapiens [Bernstein 2007]
- subcellular distribution; Rattus norvegicus [Gomez 1985]
- axoneme (strong and specific accumulation of nardilysin in the manchette and axoneme suggests that the enzyme probably contributes either to the establishment of these specific microtubular structures and/or to their functional properties); Mus musculus [BRENDA reference 752627]
- cytoplasm; Homo sapiens, Mus musculus [Kanda 2012, BRENDA reference 752627]
- cytoplasm (although NRDc can also be detected in the cytoplasm, it is enriched in the nucleus in both HeLa and NIH3T3 cells); Homo sapiens [Li 2012]
- cytoplasm (predominant localization at beginning of in vitro culture); Mus musculus [Ma 2005]
- cytoplasm (testis); Rattus norvegicus [Chesneau 1994]
- cytosol; Rattus norvegicus [Csuhai 1999]
- cytosol (p42IP4 (centaurin-alpha), nardilysin and tubulin are found in the cytosol and at the plasma membrane of SH-SY5Y neuroblastoma cells); Homo sapiens [Borrmann 2011a]
- membrane; Rattus norvegicus [Gomez 1985]
- nucleus (accumulation of enzyme as a function of maturation. After 3 h of in vitro culture, enzyme is found as a spherical structure surrounded by condensed chromosomal DNA. After 18 h, enzyme co-localizes with beta-tubulin at the spindle apparatus Cilostamide blocks nuclear accumulation); Mus musculus [Ma 2005]
- nucleus (although NRDc can also be detected in the cytoplasm, it is enriched in the nucleus in both HeLa and NIH3T3 cells); Homo sapiens [Li 2012]
- plasma membrane (p42IP4 (centaurin-alpha), nardilysin and tubulin are found in the cytosol and at the plasma membrane of SH-SY5Y neuroblastoma cells); Homo sapiens [Borrmann 2011a]
- secretory granule; Rattus norvegicus [Cohen 1988, Csuhai 1999]
- secretory granule membrane; Rattus norvegicus [Cohen 1988]
- secretory granule membrane (internal face of granule membrane); Rattus norvegicus [Gomez 1985]

Source tissue:
- not in intestinal muscle; Rattus norvegicus [Chesneau 1994]
- tissue distribution; Rattus norvegicus [Chesneau 1994, Cohen 1995]
- adrenal gland; Rattus norvegicus [Chesneau 1994]
- alpha-TC1.9 cell; Mus musculus [Fontes 2005]
- amygdala (neuronal cells); Homo sapiens [Bernstein 2007]
- brain; Rattus norvegicus, Homo sapiens, Mus musculus [Gomez 1985, Gluschankof 1987, Cohen 1995, Cohen 1988, Chow 2005, Stricker 2006, Bernstein 2013, Ohno 2014]
- brain (cerebral cortex, enzyme is catalytically and immunologically related to testis enzyme); Rattus norvegicus [Chesneau 1994]
- brain (immunolocalisation of nardilysin. In Alzheimer's disease and in Down syndrome brains there is a decreased cellular expression of nardilysin); Homo sapiens [Bernstein 2009]
- brain (neuronal cells, wide distribution in brain); Homo sapiens [Bernstein 2007]
- brain (reduced neuronal co-localisation of nardilysin and the putative alpha-secretases ADAM10 and ADAM17 in Alzheimers disease and Down syndrome brains); Homo sapiens [Bernstein 2009]
- brain stem (nuclei, neuronal cells); Homo sapiens [Bernstein 2007]
- central nervous system; Mus musculus [Ohno 2009]
- cerebellum (Purkinje neurons and dendrites); Homo sapiens [Bernstein 2007]
- colorectal cancer cell line (highly expressed in human colorectal cancers); Homo sapiens [Kanda 2018]
- Fao cell; Rattus norvegicus [Fontes 2005]
- gastric cancer cell; Homo sapiens [Kanda 2012]
- GH4-C1 cell; Rattus norvegicus [Fontes 2005]
- heart; Rattus norvegicus [Chesneau 1994]
- HEK-293 cell (mRNA isolated from); Homo sapiens [Borrmann 2011a]
- hypophysis; Rattus norvegicus [Cohen 1995]
- hypothalamus; Rattus norvegicus [Gomez 1985, Cohen 1995]
- hypothalamus (neuronal cells); Homo sapiens [Bernstein 2007]
- myometrium; Homo sapiens [Korovkina 2009]
- neocortex; Rattus norvegicus [Cohen 1995]
- neocortex (neuronal cells); Homo sapiens [Bernstein 2007]
- neuron (in cortical neurons the enzyme is partially co-localized with parvalbumin, but not with calretinin); Homo sapiens [Bernstein 2007]
- oocyte; Mus musculus [Ma 2005]
- peripheral nervous system; Mus musculus [Ohno 2009]
- pituitary gland; Homo sapiens [Bernstein 2007]
- sciatic nerve; Mus musculus [Ohno 2009]
- serum; Homo sapiens [Chen 2019]
- SH-SY5Y cell (NRD is expressed in the neurites of RA-stimulated SHSY5Y cells, and localized in vesicular structures); Homo sapiens [Borrmann 2011b]
- stomach; Mus musculus [Kimura 2017]
- testis; Rattus norvegicus, Mus musculus [Pierotti 1994, Chow 2000, Chow 2005, BRENDA reference 752627]
- testis (enzyme is catalytically and immunologically related to brain enzyme); Rattus norvegicus [Chesneau 1994]
- testis (immature and mature spermatids); Rattus norvegicus [Chesneau 1994]
- testis (predominantly); Rattus norvegicus [Cohen 1995]

Variants:
- NRD lacking the characteristic acidic domain is able to bind p42IP4 but addition of tubulin does not significantly potentiate the binding of this deletion mutant to p42IP4. A function-abolishing mutation of the Zn2+-binding motif of NRD does not affect the potentiation by tubulin; Homo sapiens [Borrmann 2011a]
- nardilysin null mice have smaller brains and a thin cerebral cortex, in which are less myelinated fibers with thinner myelin sheaths and smaller axon diameters, compared to wild-type mice. The mutants show hypomyelination in the peripheral nervous system, phenotype, overview. Neuron-specific overexpression of nardilysin induces hypermyelination; Mus musculus [Ohno 2009]
- C948A (the mutation of a highly conserved cysteine residue in NRD to Ala abolishes the potentiation by tubulin); Homo sapiens [Borrmann 2011a]
- DELTA1-148 (mutant does not bind the H3K4me2 peptide); Homo sapiens [Li 2012]
- DELTA1-260 (mutant binds the H3K4me2 peptide); Homo sapiens [Li 2012]
- DELTA1-445 (mutant binds the H3K4me2 peptide); Homo sapiens [Li 2012]
- DELTA1-621 (mutant binds the H3K4me2 peptide); Homo sapiens [Li 2012]
- DELTA149-621 (mutant does not bind the H3K4me2 peptide); Homo sapiens [Li 2012]
- E235A (inactive mutant); Homo sapiens [Hiraoka 2008]

Subunits:
- enzyme interacts with its acidic domain with mitochondrial malate dehydrogenase and citrate synthase. Mitochondrial malate dehydrogenase increases enzyme activity by 50%, while enzyme stabilizes mitochondrial malate dehydrogenase towards heat inactivation; Rattus norvegicus [Chow 2005]
- interaction of brain-specific protein p42IP4/centaurin-alpha1 and its homologue centaurin-alpha2 with acidic domain of enzyme. Preincubation of p42IP4 with its cognate ligands D-inositol(1,3,4,5)tetrakisphosphate and diC8-phosphatidylinositol 3,4,5-trisphosphate negatively modultes interaction; Rattus norvegicus [Stricker 2006]
- interaction of enzyme with tumor necrosis factor-alpha-converting enzyme; Homo sapiens [Nishi 2006]
- miniglucagon-generating endopeptidase is composed of N-arginine dibasic convertase and aminopeptidase B, acting sequentially; Mus musculus, Rattus norvegicus [Fontes 2005]
- monomer (1 * 110000, testis, SDS-PAGE, 1 * 140000, brain, SDS-PAGE); Rattus norvegicus [Chesneau 1994, Cohen 1995]

Molecular weight:
- 105000 Da (protease V8 digestion generates a stable form with the same properties as the uncleaved enzyme); Mus musculus [Ma 2002]
- 110000 Da (PAGE, 2 catalytically active forms: MW 110000 and MW 140000); Rattus norvegicus [Chesneau 1994, Cohen 1995]
- 110000 Da (rat, testis); Rattus norvegicus [Cohen 1995]
- 128000 Da; Mus musculus [Ma 2002]
- 130000 Da; Mus musculus [Chow 2003]
- 133000 Da (calculated from cDNA); Rattus norvegicus [Foulon 1997]
- 133000 Da (rat, testis, deduced from nucleotide sequence); Rattus norvegicus [Cohen 1995]
- 140000 Da (PAGE, 2 catalytically active forms: MW 110000 and MW 140000); Rattus norvegicus [Chesneau 1994, Cohen 1995]
- 140000 Da (rat, testis); Rattus norvegicus [Cohen 1995]
- 187000 Da (purified enzyme, gel filtration); Rattus norvegicus [Chow 2005]
- 300000 Da (heterooligomer containing enzyme, testis or brain extract, gel filtration); Rattus norvegicus [Chow 2005]
- 90000 Da (gel filtration); Rattus norvegicus [Gomez 1985, Cohen 1995]
- 90000 Da (rat, brain); Rattus norvegicus [Cohen 1995, Cohen 1988]

pH optimum:
- 6.5 (second minor pH-optimum); Rattus norvegicus [Foulon 1997]
- 6.8-9; Rattus norvegicus [Csuhai 1999]
- 7 (assay at); Homo sapiens [Borrmann 2011b]
- 8.5 (peptide I as substrate); Rattus norvegicus [Gluschankof 1987, Cohen 1995]
- 8.85; Rattus norvegicus [Foulon 1997]
- 8.9 ([Ala17,Tyr20]-somatostatin-28-(10-20)-NH2 as substrate); Rattus norvegicus [Chesneau 1994]

pH range:
- 6-9.8 (enzyme is irreversibly inactivated below pH 6.0 and above pH 9.8); Rattus norvegicus [Csuhai 1999]
- 7.3-9 (about half-maximal activity at pH 7.3 and about 90% of maximal activity at pH 9, peptide I as substrate); Rattus norvegicus [Gluschankof 1987]
- 8-9; Rattus norvegicus [Gluschankof 1987]
- 8.2-9.3 ([Ala17,Tyr20]-somatostatin-28-(10-20)-NH2 as substrate, about half-maximal activity at pH 8.2 and 9.3); Rattus norvegicus [Chesneau 1994]

Temperature optimum:
- 34 °C (assay at); Homo sapiens [Borrmann 2011b]
- 37 °C (assay at); Rattus norvegicus [Chesneau 1994, Gomez 1985, Gluschankof 1987, Cohen 1995]

pH stability:
- 4-9 (3-15 h, 25% or less loss of activity); Rattus norvegicus [Gluschankof 1987]

Thermal stability:
- 52 °C (half-life of 5.5 min at pH 6.5); Rattus norvegicus [Csuhai 1999]

Cloning:
- full-length cDNA from a testis library; Rattus norvegicus [Foulon 1997]
- heterologous expression of hNRDc1 by both human myometrial smooth muscle cells and ltk- mouse fibroblasts. Analysation of the regulatory function of hNRDc1 regarding mK44 (a splice variant of maxi-K chanel). Data indicate that hNRDc1 is involved in regulating the excitation of smooth muscle cells.; Homo sapiens [Korovkina 2009]
- isolation of cDNA; Rattus norvegicus [Pierotti 1994]
- overexpression of V5-tagged NRDc from a a lentivirus vector in TACE-deficient fibroblasts, co-expression of NRDc with ADAM10, recombinant wild-type NRDc and mutant E235A are synthesized using a Bac-to-Bac baculovirus expression system, co-expression of the C-terminally V5-tagged wild-type enzyme with the TNF-alpha-converting enzyme in COS-7 cells; Homo sapiens [Hiraoka 2008]
- rat, testis; Rattus norvegicus [Cohen 1995]
- recombinant enzyme expressed in Sf9 cells; Mus musculus [Chow 2003]

Purification:
- 2 catalytically active forms; Rattus norvegicus [Chesneau 1994]
- partial; Rattus norvegicus [Gomez 1985, Gluschankof 1987]
- recombinant enzyme expressed in Sf9 cells; Mus musculus [Chow 2003]

Application:
- medicine (rising serum nardilysin concentrations following malignant cerebral infarction are strongly related to stroke severity, inflammatory extent and a higher risk of mortality, substantializing serum nardilysin is a potential prognostic biomarker for malignant cerebral infarction); Homo sapiens [Chen 2019]
- medicine (serum nardilysin has potential as a novel prognostic biomarker for intrahepatic cholangiocarcinoma, which may reflect epithelial-mesenchymal transition features in primary tumor regions. It is proposed that the preoperative evaluation of serum nardilysin is a potential clinical tool for predicting tumor recurrence in and the overall prognosis of patients after curative-intent surgery); Homo sapiens [Yoh 2019]
- medicine (the enzyme plays a role in the pathophysiology of schizophrenia); Homo sapiens [Bernstein 2013]

Names used:
- endopeptidase of somatostatin-28 convertase complex; Rattus norvegicus [Gluschankof 1987, Cohen 1988]
- hNRDc1; Homo sapiens [Korovkina 2009]
- MGE; Mus musculus, Rattus norvegicus [Fontes 2005]
- miniglucagon-generating endopeptidase; Mus musculus, Rattus norvegicus [Fontes 2005]
- N-arginine dibasic (NRD) convertase; Rattus norvegicus [Foulon 1997]
- N-Arginine dibasic convertase; Rattus norvegicus, Mus musculus, Homo sapiens [Csuhai 1999, Chow 2003, Chow 2000, Hiraoka 2008, Bernstein 2009, Korovkina 2009, Ohno 2009, Bernstein 2013, Kanda 2012, Hiraoka 2014, Ohno 2014, Nishi 2016, Ikuta 2019, Kanda 2018, Kimura 2017]
- nardilysin; Rattus norvegicus, Homo sapiens [Chow 2000, Bernstein 2009, Kessler 2011, Borrmann 2011a, Li 2012, Borrmann 2011b]
- nardilysin (V8); Mus musculus [Ma 2002]
- nardilysin convertase; Homo sapiens [Korovkina 2009]
- NRD convertase; Rattus norvegicus, Mus musculus [Foulon 1997, Csuhai 1999, BRENDA reference 752627]
- Nrd1; Mus musculus [Ohno 2009]
- Nrd1 and NRDc; Mus musculus [Nishi 2016]
- NRDc; Homo sapiens, Mus musculus [Hiraoka 2008, Bernstein 2009, Ohno 2009, Li 2012, Bernstein 2013, Kanda 2012, Hiraoka 2014, Ohno 2014, Yoh 2019, Ikuta 2019, Kanda 2018, Kimura 2017]

References:
[Chesneau 1994] Chesneau, V.; Pierotti, A.R.; Barre, N.; Creminon, C.; Tougard, C.; Cohen, P. Isolation and characterization of a dibasic selective metalloendopeptidase from rat testes that cleaves at the amino terminus of arginine residues (1994), J. Biol. Chem., 269, 2056-2061.
[Gomez 1985] Gomez, S.; Gluschankof, P.; Morel, A.; Cohen, P. The somatostatin-28 convertase of rat brain cortex is associated with secretory granule membranes (1985), J. Biol. Chem., 260, 10541-10545.
[Gluschankof 1987] Gluschankof, P.; Gomez, S.; Morel, A.; Cohen, P. Enzymes that process somatostatin precursors. A novel endoprotease that cleaves before the arginine-lysine doublet is involved in somatostatin-28 convertase activity of rat brain cortex (1987), J. Biol. Chem., 262, 9615-9620.
[Pierotti 1994] Pierotti, A.R.; Prat, A.; Chesneau, V.; Gaudoux, F.; Leseney, A.M.; Foulon, T.; Cohen, P. N-Arginine dibasic convertase, a metalloendopeptidase as a prototype of a class of processing enzymes (1994), Proc. Natl. Acad. Sci. USA, 91, 6078-6082.
[Cohen 1995] Cohen, P.; Pierotti, A.R.; Chesneau, V.; Foulon, T.; Prat, A. N-arginine dibasic convertase (1995), Methods Enzymol., 248, 703-716.
[Cohen 1988] Cohen, P.; Clamagirand, C.; Gluschankof, P.; Gomez, S.; Creminon, C.; Plevrakis, I.; Clavreul, C.; Fahy, C.; Boussetta, H.; et al. Somatostatin-28 and pro-ocytocin/neurophysin convertases: basic pair selective endoproteases involved in pro-hormone processing in the rat brain cortex and bovine corpus luteum (1988), Biochimie, 70, 17-23.
[Foulon 1997] Foulon, T.; Cadel, S.; Prat, A.; Chesneau, V.; Hospital, V.; Segretain, D.; Cohen, P. NRD convertase and aminopeptidase B: two processing metallopeptidases with a selectivity for basic residues (1997), Ann. Endocrinol. (Paris), 58, 357-364.
[Csuhai 1999] Csuhai, E.; Juliano, M.A.; Juliano, L.; Hersh, L.B. Kinetic analysis of spermine binding to NRD convertase (1999), Arch. Biochem. Biophys., 362, 291-300.
[Ma 2002] Ma, Z.; Chow, K.M.; Csuhai, E.; Hersh, L.B. The use of proteolysis to study the structure of nardilysin (2002), Arch. Biochem. Biophys., 401, 198-204.
[Chow 2003] Chow, K.M.; Oakley, O.; Goodman, J.; Ma, Z.; Juliano, M.A.; Juliano, L.; Hersh, L.B. Nardilysin cleaves peptides at monobasic sites (2003), Biochemistry, 42, 2239-2244.
[Chow 2000] Chow, K.M.; Csuhai, E.; Juliano, M.A.; St Pyrek, J.; Juliano, L.; Hersh, L.B. Studies on the subsite specificity of rat nardilysin (N-arginine dibasic convertase) (2000), J. Biol. Chem., 275, 19545-19551.
[Ma 2005] Ma, Z.; Wang, X.; Hockman, S.; Snow, E.C.; Hersh, L.B. Subcellular localization of nardilysin during mouse oocyte maturation (2005), Arch. Biochem. Biophys., 434, 187-194.
[Chow 2005] Chow, K.M.; Ma, Z.; Cai, J.; Pierce, W.M.; Hersh, L.B. Nardilysin facilitates complex formation between mitochondrial malate dehydrogenase and citrate synthase (2005), Biochim. Biophys. Acta, 1723, 292-301.
[Fontes 2005] Fontes, G.; Lajoix, A.D.; Bergeron, F.; Cadel, S.; Prat, A.; Foulon, T.; Gross, R.; Dalle, S.; Le-Nguyen, D.; Tribillac, F.; Bataille, D. Miniglucagon (MG)-generating endopeptidase, which processes glucagon into MG, is composed of N-arginine dibasic convertase and aminopeptidase B (2005), Endocrinology, 146, 702-712.
[Nishi 2006] Nishi, E.; Hiraoka, Y.; Yoshida, K.; Okawa, K.; Kita, T. Nardilysin enhances ectodomain shedding of heparin-binding epidermal growth factor-like growth factor through activation of tumor necrosis factor-alpha-converting enzyme (2006), J. Biol. Chem., 281, 31164-31172.
[Stricker 2006] Stricker, R.; Chow, K.M.; Walther, D.; Hanck, T.; Hersh, L.B.; Reiser, G. Interaction of the brain-specific protein p42IP4/centaurin-alpha1 with the peptidase nardilysin is regulated by the cognate ligands of p42IP4, PtdIns(3,4,5)P3 and Ins(1,3,4,5)P4, with stereospecificity (2006), J. Neurochem., 98, 343-354.
[Hiraoka 2008] Hiraoka, Y.; Yoshida, K.; Ohno, M.; Matsuoka, T.; Kita, T.; Nishi, E. Ectodomain shedding of TNF-alpha is enhanced by nardilysin via activation of ADAM proteases (2008), Biochem. Biophys. Res. Commun., 370, 154-158.
[Bernstein 2007] Bernstein, H.; Stricker, R.; Dobrowolny, H.; Truebner, K.; Bogerts, B.; Reiser, G. Histochemical evidence for wide expression of the metalloendopeptidase nardilysin in human brain neurons (2007), Neuroscience, 146, 1513-1523.
[Bernstein 2009] Bernstein, H.G.; Stricker, R.; Lendeckel, U.; Bertram, I.; Dobrowolny, H.; Steiner, J.; Bogerts, B.; Reiser, G. Reduced neuronal co-localisation of nardilysin and the putative alpha-secretases ADAM10 and ADAM17 in Alzheimers disease and Down syndrome brains (2009), Age (Dordr. ), 31, 11-25.
[Korovkina 2009] Korovkina, V.P.; Stamnes, S.J.; Brainard, A.M.; England, S.K. Nardilysin convertase regulates the function of the maxi-K channel isoform mK44 in human myometrium (2009), Am. J. Physiol. Cell Physiol., 296, C433-C440.
[Ohno 2009] Ohno, M.; Hiraoka, Y.; Matsuoka, T.; Tomimoto, H.; Takao, K.; Miyakawa, T.; Oshima, N.; Kiyonari, H.; Kimura, T.; Kita, T.; Nishi, E. Nardilysin regulates axonal maturation and myelination in the central and peripheral nervous system (2009), Nat. Neurosci., 12, 1506-1513.
[Kessler 2011] Kessler, J.H.; Khan, S.; Seifert, U.; Le Gall, S.; Chow, K.M.; Paschen, A.; Bres-Vloemans, S.A.; de Ru, A.; van Montfoort, N.; Franken, K.L.; Benckhuijsen, W.E.; Brooks, J.M.; van Hall, T.; Ray, K.; Mulder, A.; Doxiadis, I.I.; van Swieten, P.F.; Overkleeft, H.S.; Prat, A.; Tomkinson, B.; Neefjes, J.; Klo, K.l.o.e. Antigen processing by nardilysin and thimet oligopeptidase generates cytotoxic T cell epitopes (2011), Nat. Immunol., 12, 45-53.
[Borrmann 2011a] Borrmann, C.; Stricker, R.; Reiser, G. Tubulin potentiates the interaction of the metalloendopeptidase nardilysin with the neuronal scaffold protein p42IP4/centaurin-alpha1 (ADAP1) (2011), Cell Tissue Res., 346, 89-98.
[Li 2012] Li, J.; Chu, M.; Wang, S.; Chan, D.; Qi, S.; Wu, M.; Zhou, Z.; Li, J.; Nishi, E.; Qin, J.; Wong, J. Identification and Characteriation of Nardilysin as a Novel Dimethyl H3K4 Binding Protein Involved in Transcriptional Regulation (2012), J. Biol. Chem., 287, 10089-10098.
[Borrmann 2011b] Borrmann, C.; Stricker, R.; Reiser, G. Retinoic acid-induced upregulation of the metalloendopeptidase nardilysin is accelerated by co-expression of the brain-specific protein p42(IP4) (centaurin alpha1; ADAP1) in neuroblastoma cells (2011), Neurochem. Int., 59, 936-944.
[Bernstein 2013] Bernstein, H.; Stricker, R.; Dobrowolny, H.; Steiner, J.; Bogerts, B.; Trübner, K.; Reiser, G. Nardilysin in human brain diseases: both friend and foe (2013), Amino Acids, 45, 269-278.
[Kanda 2012] Kanda, K.; Komekado, H.; Sawabu, T.; Ishizu, S.; Nakanishi, Y.; Nakatsuji, M.; Akitake-Kawano, R.; Ohno, M.; Hiraoka, Y.; Kawada, M.; Kawada, K.; Sakai, Y.; Matsumoto, K.; Kunichika, M.; Kimura, T.; Seno, H.; Nishi, E.; Chiba, T. Nardilysin and ADAM proteases promote gastric cancer cell growth by activating intrinsic cytokine signalling via enhanced ectodomain shedding of TNF-alpha (2012), EMBO Mol. Med., 4, 396-411.
[Hiraoka 2014] Hiraoka, Y.; Matsuoka, T.; Ohno, M.; Nakamura, K.; Saijo, S.; Matsumura, S.; Nishi, K.; Sakamoto, J.; Chen, P.; Inoue, K.; Fushiki, T.; Kita, T.; Kimura, T.; Nishi, E. Critical roles of nardilysin in the maintenance of body temperature homoeostasis (2014), Nat. Commun., 5, 3224.
[Ohno 2014] Ohno, M.; Hiraoka, Y.; Lichtenthaler, S.; Nishi, K.; Saijo, S.; Matsuoka, T.; Tomimoto, H.; Araki, W.; Takahashi, R.; Kita, T.; Kimura, T.; Nishi, E. Nardilysin prevents amyloid plaque formation by enhancing alpha-secretase activity in an Alzheimers disease mouse model (2014), Neurobiol. Aging, 35, 213-222.
[BRENDA reference 752627] BRENDA reference 752627 
[Yoh 2019] Yoh, T.; Hatano, E.; Kasai, Y.; Fuji, H.; Nishi, K.; Toriguchi, K.; Sueoka, H.; Ohno, M.; Seo, S.; Iwaisako, K.; Taura, K.; Yamaguchi, R.; Kurokawa, M.; Fujimoto, J.; Kimura, T.; Uemoto, S.; Nishi, E. Serum nardilysin, a surrogate marker for epithelial-mesenchymal transition, predicts prognosis of intrahepatic cholangiocarcinoma after surgical resection (2019), Clin. Cancer Res., 25, 619-628 .
[Chen 2019] Chen, F.H.; Wang, Y.; Jiang, Y.X.; Zhang, G.H.; Wang, Z.M.; Yang, H. Clinical determination of serum nardilysin levels in predicting 30-day mortality among adults with malignant cerebral infarction (2019), Clin. Chim. Acta, 494, 8-13 .
[Nishi 2016] Nishi, K.; Sato, Y.; Ohno, M.; Hiraoka, Y.; Saijo, S.; Sakamoto, J.; Chen, P.M.; Morita, Y.; Matsuda, S.; Iwasaki, K.; Sugizaki, K.; Harada, N.; Mukumoto, Y.; Kiyonari, H.; Furuyama, K.; Kawaguchi, Y.; Uemoto, S.; Kita, T.; Inagaki, N.; Kimura, T.; Nishi, E. Nardilysin is required for maintaining pancreatic beta-cell function (2016), Diabetes, 65, 3015-3027 .
[Ikuta 2019] Ikuta, K.; Fukuda, A.; Ogawa, S.; Masuo, K.; Goto, N.; Hiramatsu, Y.; Tsuda, M.; Kimura, Y.; Matsumoto, Y.; Kimura, Y.; Maruno, T.; Kanda, K.; Nishi, K.; Takaori, K.; Uemoto, S.; Takaishi, S.; Chiba, T.; Nishi, E.; Seno, H. Nardilysin inhibits pancreatitis and suppresses pancreatic ductal adenocarcinoma initiation in mice (2019), Gut, 68, 882-892 .
[Kanda 2018] Kanda, K.; Sakamoto, J.; Matsumoto, Y.; Ikuta, K.; Goto, N.; Morita, Y.; Ohno, M.; Nishi, K.; Eto, K.; Kimura, Y.; Nakanishi, Y.; Ikegami, K.; Yoshikawa, T.; Fukuda, A.; Kawada, K.; Sakai, Y.; Ito, A.; Yoshida, M.; Kimura, T.; Chiba, T.; Nishi, E.; Seno, H. Nardilysin controls intestinal tumorigenesis through HDAC1/p53-dependent transcriptional regulation (2018), JCI Insight, 3, 91316 .
[Kimura 2017] Kimura, Y.; Ikuta, K.; Kimura, T.; Chiba, T.; Oshima, H.; Oshima, M.; Nishi, E.; Seno, H. Nardilysin regulates inflammation, metaplasia, and tumors in murine stomach (2017), Sci. Rep., 7, 43052 .